MNXR111110: N-(4-aminobutylidene)-[enzyme]-lysine:[eIF5A-precursor]-lysine N-4-aminobutylidenetransferase

Reaction: [eIF5A-precursor]-lysine (MNXM17467) [side 1] + N-(4-Aminobutylidene)-[eIF5A-precursor]-lysine (MNXM6342) [side 2] = [eIF5A-precursor]-lysine (MNXM17467) [side 2] + N-(4-Aminobutylidene)-[eIF5A-precursor]-lysine (MNXM6342) [side 1]
Mass and charge balanced. Transport between compartments.
Compounds:
- [eIF5A-precursor]-lysine (MNXM17467; keggC:C07281), C7H13N3O2*2, charge 0, SMILES [*]NC(=O)[C@H](CCCCN)NC([*])=O
- N-(4-Aminobutylidene)-[eIF5A-precursor]-lysine (MNXM6342; chebi:80130), C11H20N4O2*2, charge 0, SMILES [*]NC(=O)[C@H](CCCC/N=C/CCCN)NC([*])=O
EC numbers: 2.5.1.46 (deoxyhypusine synthase)

The same reaction in each source database:
- KEGG R07480#2 (N-(4-aminobutylidene)-[enzyme]-lysine:[eIF5A-precursor]-lysine N-4-aminobutylidenetransferase): N-(4-Aminobutylidene)-[eIF5A-precursor]-lysine [outside] + [eIF5A-precursor]-lysine [inside] <=> N-(4-Aminobutylidene)-[eIF5A-precursor]-lysine [inside] + [eIF5A-precursor]-lysine [outside]
